Reaction: 2,6-dimethylaniline (MNXM2917) + N-ethylglycine (MNXM3668) = monoethylglycinexylidide (MNXM4044) + H2O (WATER)
Mass and charge balanced.
Compounds:
- 2,6-dimethylaniline (MNXM2917; chebi:28738), C8H11N, charge 0, SMILES CC1=CC=CC(C)=C1N
- N-ethylglycine (MNXM3668; chebi:57440), C4H9NO2, charge 0, SMILES CC[NH2+]CC(=O)[O-]
- monoethylglycinexylidide (MNXM4044; chebi:222828), C12H18N2O, charge 0, SMILES CCNCC(=O)NC1=C(C)C=CC=C1C
- H2O (WATER; mnx:WATER), H2O, charge 0, SMILES [H]O[H]

The same reaction in each source database:
- BiGG: H+ + 2,6-Dimethylaniline + N-Ethylglycine = H2O H2O + Monoethylglycinexylidide
- KEGG: Monoethylglycinexylidide + H2O <=> 2,6-Dimethylaniline + N-Ethylglycine
- ModelSEED: H2O + Monoethylglycinexylidide = H+ + 2,6-DMA + N-Ethylglycine

Names: Monoethylglycinexylidide amidohydrolase; monoethylglycinexylidide amidohydrolase; R08295; R_MEGLYXYLAMH; carboxylesterase
EC numbers: 3.1.1.1 (carboxylesterase)
Source identifiers: BiGG MEGLYXYLAMH, KEGG R08295, ModelSEED rxn12033, ModelSEED rxn34685
MetaNetX MNXR101454
